holocytochrome-c synthase
Rhea reaction RHEA:22648

Enzyme classification: EC 4.4.1.17, holocytochrome-c synthase
Equation: holo-[cytochrome c] = apo-[cytochrome c] + heme b
Left side:
- holo-[cytochrome c]: GENERIC:10726; reactive part holocytochrome c residue (CHEBI:83739)
Right side:
- apo-[cytochrome c]: GENERIC:10725; reactive part L-cysteine residue (CHEBI:29950, position n); reactive part L-cysteine residue (CHEBI:29950, position n+3)
- heme b [ferroheme b(2−)]: CHEBI:60344; formula C34H30FeN4O4, charge -2; SMILES C=CC1=C(C)C2=Cc3c(C=C)c(C)c4n3[Fe-2]35n6c(c(C)c(CCC(=O)[O-])c6=CC6=[N+]3C(=C4)C(C)=C6CCC(=O)[O-])=CC1=[N+]25
Reaction SMILES (left to right): *N[C@@H](CSC(C)C1=C(C)/C2=C/C3=[N+]4C(=CC5=C(CCC(=O)[O-])C(C)=C6/C=C7/C(C(C)SC[C@H](N*)C(*)=O)=C(C)C8=[N+]7[Fe-2]4(N56)N2/C1=C\8)C(CCC(=O)[O-])=C3C)C(*)=O>>*N[C@@H](CS)C(*)=O.*N[C@@H](CS)C(*)=O.C=CC1=C(C)/C2=C/C3=C(C=C)C(C)=C4/C=C5/C(C)=C(CCC(=O)[O-])C6=[N+]5[Fe-2]5(N43)N3C(=C6)C(CCC(=O)[O-])=C(C)/C3=C/C1=[N+]25
Status: approved, chemically balanced.
Gene Ontology function: GO:0004408 holocytochrome-c synthase activity
Cross-references: MetaCyc HOLOCYTOCHROME-C-SYNTHASE-RXN; KEGG R02480

Enzymes curated in Swiss-Prot (13 proteins, 11 organisms):
- Homo sapiens (Human): HCCS, Holocytochrome c-type synthase (P53701; physiological direction right-to-left; experimental; PMID:23150584)
- Neurospora crassa (strain ATCC 24698 / 74-OR23-1A / CBS 708.71 / DSM 1257 / FGSC 987): cyt-2, Holocytochrome-c synthase (P14187; physiological direction right-to-left; experimental; PMID:2572587)
- Saccharomyces cerevisiae (strain ATCC 204508 / S288c) (Baker's yeast): CYC3, Holocytochrome-c synthase (P06182; physiological direction left-to-right; experimental; PMID:3034577); CYT2, Holocytochrome-c1 synthase (Q00873; physiological direction left-to-right; experimental; PMID:1499554)
- Bos taurus (Bovine): HCCS, Holocytochrome c-type synthase (A5PJG7; physiological direction right-to-left; by similarity)
- Caenorhabditis elegans: cchl-1, Probable holocytochrome-c-type synthase (P53703; physiological direction right-to-left; by similarity)
- Candida albicans (strain WO-1) (Yeast): CYC3, Holocytochrome-c synthase (P53700; physiological direction right-to-left; curator inference; PMID:9786186)
- Dictyostelium discoideum (Social amoeba): cchl, Probable holocytochrome-c-type synthase (Q552W5; physiological direction right-to-left; by similarity)
- Gallus gallus (Chicken): HCCS, Holocytochrome c-type synthase (Q5F339; physiological direction right-to-left; by similarity)
- Mus musculus (Mouse): Hccs, Holocytochrome c-type synthase (P53702; physiological direction right-to-left; by similarity)
- Schizosaccharomyces pombe (strain 972 / ATCC 24843) (Fission yeast): SPAC24C9.02c, Putative holocytochrome-c1 synthase (O13962; physiological direction right-to-left; by similarity); SPBC26H8.12, Putative holocytochrome-c synthase (O74794; physiological direction right-to-left; by similarity)
- Thermochaetoides thermophila (strain DSM 1495 / CBS 144.50 / DAOM 24625 / IMI 039719) (Chaetomium thermophilum): CTHT_0020930_2, Putative holocytochrome-c1 synthase (P9WES7; physiological direction left-to-right; by similarity)

Literature: PMID:3034577
